Clofibrate
Pusa sibirica, Comparative Toxicogenomics Database, MeSH D002994

Clofibrate results in increased activity of protein:
- PPARA (PMID 18504957)
